Automatic matches of the figure's words to Homo sapiens gene names (unchecked): CCND1, CCNB1, PCNA

Caption: CREB-dependent cell cycle factor expression signalling network in GBM tumour cells. CREB lies downstream of both the PI3K and MAPK pathways and modulates cell cycle factor expression. Cyclin D1 is completely dependent on CREB activity while cyclin B1 and PCNA appear to require activation of both CREB and non-CREB mechanisms. The width of the arrow indicates the relative strength of the signal. The broken arrows pointing from CREB to AKT indicates the putative CREB-dependent regulation of the PI3K pathway.
Paper: Selective CREB-dependent cyclin expression mediated by the PI3K and MAPK pathways supports glioma cell proliferation. P Daniel, et al. Oncogenesis. 2014 Jun;3(6):e108. PMC4150215, F7
Pathway figure: CREB-dependent cell cycle factor expression signalling network in GBM tumour cells
